Omics analysis discovered high-confidence networks involved in AD
Epigenetic dysregulation of enhancers in neurons is associated with Alzheimer’s disease pathology and cognitive symptoms. Peipei Li, et al. Nat Commun. 2019;10:2246. PMC6529540, F3

Omics analysis discovered high-confidence networks involved in AD. Using the FOREST OmicsIntegrator, we merged our DNA methylation sequencing dataset profiling enhancers in AD neurons and transcriptomic sequencing data generated from the no/mild, moderate, and severe AD prefrontal cortex (Braak stage 1–6). Molecular pathways affected in AD neurons, as determined by network analysis are shown, and highlight two major networks involved in pathological progression in AD neurons. Pathway analysis by MetaCore of these two networks show their primary involvement in cell cycle reentry and amyloid neuropathies, respectively (q < 0.001, hypergeometric distribution). Hub genes: UBC and CUL3; subnetwork genes connected to CUL3: APP, CTNNB1, PIK3R1, ESR1, HSP90AB1, and PPP2CA are shown in black

Possible Homo sapiens genes, matched automatically to the figure's text: PIK3R1, CTNNB1, APP, UBC, CUL3, HSP90AB1
